FIZ1 (Homo sapiens): relations recorded in Comparative Toxicogenomics Database

FIZ1 is affected by N(alpha)-methyl-L-tryptophan [PMID 31054353]; aflatoxin B1 [PMID 27153756]; all-trans-retinoic acid [PMID 23724009]; butanal [PMID 26079696]; cylindrospermopsin [PMID 24921660]; valproic acid [PMID 19101580, 19136453, 29154799].